tetrahydrocannabivarin 9
Oryctolagus cuniculus, Comparative Toxicogenomics Database, MeSH C003403

Tetrahydrocannabivarin 9 results in decreased activity of protein:
- TRPV5 (PMID 30170189)
